Pathway figure: P38 MAPK signaling pathway in inflammation-induced tumor angiogenesis
Paper: Unraveling the molecular mechanisms between inflammation and tumor angiogenesis. Wenwen Zhou, et al. Am J Cancer Res. 2021;11(2):301-317. PMC7868762, F4
Text mining of the figure suggests these Homo sapiens genes: VEGFD, VEGFB, PGF, VEGFA, VEGFC, KDR, NFKB1, NFKB2, REL, RELA, RELB, HSPB1, FOS, FOSB, FOSL2, JUN, JUNB, FOSL1, JUND, SETD2, CXCL8

Caption: The role of p38 MAPK signaling pathway in inflammation-induced tumor angiogenesis. The p38 MAPK signaling is activated by several extracellular stimuli. Inflammatory cytokines (e.g., TNF, IL-1, IL-6, etc.) activate p38 MAPK, which then phosphorylates downstream targets AP-1 and NF-κB, thereby upregulating the expression of MMPs, IL-8 and VEGF. This is because the promoter regions of angiogenic genes contain binding sites for AP-1 and NF-κB. Under conditions where endothelial cells are heavily exposed to ROS, endothelial cells overexpress HIF-1 and VEGF in a p38 MAPK-dependent manner. VEGF and ROS produced by inflammatory cells increase the activity of p38 MAPK which phosphorylates HSP27. Activated HSP27 reorganizes actin and regulates the motility and migration of endothelial cells.
